Gene cluster studied by experiment.
Organism: Zobellia galactanivorans
Genome: FP476056.1, 4847515-4853424
Loci: ZOBELLIA_4130-ZOBELLIA_4132
Evidence: microarray, Northern Blot, RT-qPCR, electrophoretic mobility shift assay, clone and expression, gene deletion mutant and growth assay
PMID: 28983288+32585009

Genes in order:

ZOBELLIA_4130 (alyA4), 1-2352 (+): CAZyme, PL6 + PL6_1
ZOBELLIA_4131 (alyA5), 2369-3427 (+): CAZyme, PL7_5
ZOBELLIA_4132 (alyA6), 3577-5910 (+): CAZyme, PL6 + PL6_1

This is alginate degradation locus of Zobellia galactanivorans (PUL0313).